Organism: Arabidopsis thaliana
Source: AraCyc PMN 17

Reaction steps:
1. 4 H2O + GTP => 3 H+ + 2 phosphate + 2,5-diamino-6-(5-phospho-D-ribosylamino)pyrimidin-4(3H)-one + formate (EC 3.5.4.25)
   enzyme: GTP cyclohydrolase II, encoded by AT5G59750
   enzyme: GTP cyclohydrolase II/3,4 dihydroxy-2-butanone-4-phosphate synthase, encoded by AT5G64300; evidence: PMID 7642114, 10783978. Note: The gene encoding the bifunctional GTP cyclohydrolase II/3,4-dihydroxy-2-butanone 4-phosphate synthase was identified and characterized in Arabidopsis thaliana [PMID 7642114]. The enzyme catalyzes the initial steps of both branches of the convergent riboflavin biosynthesis pathway, i.e. the formation of the pyrimidine and of the carbohydrate from GTP and ribulose-5-phosphate, respectively. The molecular functions have been demonstrated by functional complementation of E.coli mutant strains defective in both genes for those enzymatic functions and the recombinant expression and characterization of the Arabidopsis gene in E. coli [PMID 7642114] [PMID 10783978].
2. H+ + H2O + 2,5-diamino-6-(5-phospho-D-ribosylamino)pyrimidin-4(3H)-one => 5-amino-6-(5-phospho-D-ribosylamino)uracil + ammonium (EC 3.5.4.26)
   enzyme: diaminohydroxyphosphoribosylaminopyrimidine deaminase, encoded by AT4G20960; evidence: PMID 15208317. Note: The gene encoding diaminohydroxyphosphoribosylaminopyrimidine deaminase which catalyzes the deamination of 2,5-diamino-6-ribosylamino-4(3H)-pyrimidinone 5'-phosphate to form 5-amino-6-ribitylamino-2,4(1H,3H)-pyrimidinedione 5'-phosphate has been identified in Arabidopsis thaliana. To confirm the molecular function a synthetic gene was constructed to match the coding sequence of the At4g20960 and to overcome the formation of inclusion bodies while expressing this gene in E. coli. It could be demonstrated that the gene was able to functionally complement a mutant strain of E. coli defective for the pyrimidine deaminase. In addition, the recombinant protein obtained from E. coli was characterized and shown to carry out the expected reaction [PMID 15208317].
3. 5-amino-6-(5-phospho-D-ribosylamino)uracil + NADPH + H+ => 5-amino-6-(5-phospho-D-ribitylamino)uracil + NADP+ (EC 1.1.1.193)
   enzyme: 5-amino-6-(5-phosphoribosylamino)uracil reductase, encoded by AT3G47390; evidence: PMID 20580123. Note: PHS1 contains a riboflavin deaminase-reducatase domain. Although no enzymatic activity has been demonstrated for this protein yet, examination of the phs1 photosensitive mutant as well as consideration of the lethality associated with the loss of diaminohydroxyphosphoribosylaminopyrimidine deaminase activity, suggests that PHS1 acts as a pyrimidine reductase involved in riboflavin and FAD biosynthesis [PMID 20580123]. The phs1 mutant shows reduced growth, chloroplast developmental abnormalities, reduced chlorophyll levels, increased oxidative stress, reduced NADPH/NADP+ ratios, reduced photosystem I electron transport, and reduced photosynthetic protein levels under high light conditions. Many of these abnormal phenotypes likely arise from the reduction in the levels of FAD in the phs1 mutant [PMID 20580123]. The phs1 mutant expresses normal levels of the PHS1 transcript, but, it contains a 14-nucleotide deletion leading to a premature stop codon that results in the production of a truncated protein. Based on the viability of the phs1 mutant, it is possible that the truncated protein may have some residual activity [PMID 20580123].
4. 5-amino-6-(5-phospho-D-ribitylamino)uracil + H2O => 5-amino-6-(D-ribitylamino)uracil + phosphate (EC 3.1.3.104)
   enzyme: 5-amino-6-(5-phospho-D-ribitylamino)uracil phosphatase, encoded by AT1G79790, AT4G11570, AT3G10970
5. D-ribulose 5-phosphate => H+ + formate + 1-deoxy-L-glycero-tetrulose 4-phosphate (EC 4.1.99.12)
   enzyme: GTP cyclohydrolase II/3,4 dihydroxy-2-butanone-4-phosphate synthase, encoded by AT5G64300; evidence: PMID 7642114, 10783978. Note: The gene encoding the bifunctional GTP cyclohydrolase II/3,4-dihydroxy-2-butanone 4-phosphate synthase was identified and characterized in Arabidopsis thaliana [PMID 7642114]. The enzyme catalyzes the initial steps of both branches of the convergent riboflavin biosynthesis pathway, i.e. the formation of the pyrimidine and of the carbohydrate from GTP and ribulose-5-phosphate, respectively. The molecular functions have been demonstrated by functional complementation of E.coli mutant strains defective in both genes for those enzymatic functions and the recombinant expression and characterization of the Arabidopsis gene in E. coli [PMID 7642114] [PMID 10783978].
   enzyme: 3,4-dihydroxy-2-butanone-4-phosphate synthase, encoded by AT2G22450
6. 5-amino-6-(D-ribitylamino)uracil + 1-deoxy-L-glycero-tetrulose 4-phosphate => H+ + 6,7-dimethyl-8-(1-D-ribityl)lumazine + phosphate + 2 H2O (EC 2.5.1.78)
   no enzyme is linked to this step in the database
   follows step 4
7. H+ + 2 6,7-dimethyl-8-(1-D-ribityl)lumazine => 5-amino-6-(D-ribitylamino)uracil + riboflavin (EC 2.5.1.9)
   no enzyme is linked to this step in the database
8. ATP + riboflavin => FMN + ADP + H+ (EC 2.7.1.26)
   enzyme: riboflavin kinase/FMN hydrolase, encoded by AT4G21470; evidence: PMID 16183635. Note: The gene encoding the bifunctional riboflavin kinase/FMN hydrolase has been identified and characterized in Arabidopsis thaliana. Both functions, i.e riboflavin kinase to form FMN and the reverse function of FMN hydrolysis to gain riboflavin (FMN hydrolase) have been confirmed by recombinant expression and characterization of the enzyme in E. coli. The riboflavin kinase function lies in the C-terminal domain of the gene whereas the FMN hydrolase activity resides in the N-terminal domain. Both enzyme activities could be physically separated, with little change in their kinetic properties. For the FMN hydrolase activity the presence of Mg2+ was required [PMID 16183635].
   enzyme: riboflavin kinase, encoded by AT3G48420
9. FMN + ATP + H+ <=> FAD + pyrophosphate (EC 2.7.7.2)
   enzyme: FAD synthase, encoded by AT5G23330, AT5G08340

Genes (15): RIBA3, GCH, PyrD, PHS1, FHY1, AT4G11570, AT3G10970, RIBA2, FMN/FHY, AT3G48420, AT5G23330, AT5G08340, AT5G03430, AT2G20690, COS1

The pathway described above is: flavin biosynthesis I (bacteria and plants)

Identifier: RIBOSYN2-PWY
Pathway class: Flavin Biosynthesis
References: PMID 16010344, 7642114, 10783978, 15208317, 10419541, 10595538, 15927885, 16183635, 10940330, 24123841, 7473709

Summary:
Supporting evidence for this pathway in Arabidopsis thaliana col: This pathway is on the list of Common Viridiplantae Pathways (CVP) generated for the COMET project, which includes pathways that are thought to be present in all or most Viridiplantae species including algae. All UPP pathways are automatically imported into databases regardless of Pathologic predictions. Summary from MetaCyc: Riboflavin is the precursor for the essential flavin cofactors FMN and FAD, which are used in a wide variety of redox reactions. Riboflavin is also known as vitamin B2, because it is an essential nutrient and can not be synthesized by mammals. The biosynthesis of one riboflavin molecule requires one molecule of GTP and two molecules of D-ribulose 5-phosphate as substrates. The imidazole ring of GTP is hydrolytically opened, yielding a 4, 5-diaminopyrimidine which is converted to 5-amino-6-(D-ribitylamino)uracil by a sequence of deamination, side chain reduction and dephosphorylation. Condensation of 5-amino-6-(D-ribitylamino)uracil with 1-deoxy-L-glycero-tetrulose 4-phosphate obtained from D-ribulose 5-phosphate results in the formation of 6,7-dimethyl-8-(1-D-ribityl)lumazine. Dismutation of the lumazine derivative yields riboflavin and 5-amino-6-(D-ribitylamino)uracil, which is recycled in the pathway [PMID 10940330]. The riboflavin biosynthesis pathway and its enzymes are well understood, although the enzymes catalyzing the dephosphorylation of 5-amino-6-(5-phospho-D-ribitylamino)uracil has been identified only recently [PMID 24123841]. Several bifunctional enzymes are involved in this pathway in Escherichia coli and Bacillus subtilis. One bifunctional enzyme catalyzes the two steps required for converting 2,5-diamino-6-(5-phospho-D-ribosylamino)pyrimidin-4(3H)-one to 5-amino-6-(5-phospho-D-ribitylamino)uracil. Another such enzyme catalyzes the last two steps of the pathway, ENZRXN-16078 and ENZRXN-16079. In addition, in both Escherichia coli and Bacillus subtilis riboflavin synthase/6,7-dimethyl-8-ribityllumazine synthase complex is a bifunctional enzyme complex that catalyzes the two steps leading from 5-amino-6-(D-ribitylamino)uracil and 1-deoxy-L-glycero-tetrulose 4-phosphate to riboflavin via 6,7-dimethyl-8-(1-D-ribityl)lumazine. This complex consists of a core of three α subunits and 60 β subunits arranged in an icosahedral capsid around the α trimer in the central core [PMID 7473709]. Different variations of the pathway are found in the different kingdoms of life. The enzymes catalyzing the fungal pathway are similar to the bacterial/plant ones, but there is a difference in the order in which they act. Two enzymatic steps are required to convert 2,5-diamino-6-(5-phospho-D-ribosylamino)pyrimidin-4(3H)-one to 5-amino-6-(5-phospho-D-ribitylamino)uracil - a demaination and a reduction. In bacteria and plants, the deaminase acts first, followed by the reductase (although both steps are catalyzed by a single bifunctional enzyme in some organisms) [PMID 15208317], while in fungi the reductase acts first, followed by the deaminase (see flavin biosynthesis III (fungi)). The archaeal pathway also differs in several steps (see flavin biosynthesis II (archaea)).
